Pathway figure: Role of Helicobacter pylori in the reprograming of cellular and molecular programs related to invasive behavior
Paper: Priming the seed: Helicobacter pylori alters epithelial cell invasiveness in early gastric carcinogenesis. Silvia Molina-Castro, et al. World J Gastrointest Oncol. 2018 Sep 15;10(9):231-243. PMC6147766, F2
Candidate Homo sapiens genes, from OCR of the figure and alias matching: PLG, SP1, CDH1, CTNNB1, CD44

Caption: Role of Helicobacter pylori in the reprograming of cellular and molecular programs related to invasive behavior. Upon infection, H. pylori induces a number of intracellular processes in gastric epithelial cells, some of them can result in the reprogramming of cellular and molecular mechanisms underlying the invasive cell behavior. Several of these events take place after phosphorylation of CagA, others may be independent of the translocation and phosphorylation of CagA, and a portion are not connected to the Cag-PAI at all. Although not exclusively, CagA plays an important role in the activation of transcription factors, such as β-catenin, Snail, ZEB1/2, NF-κB, and AP-1. Some of these transcriptional regulators (e.g., β-catenin, Snail, ZEB1/2) modify the expression of genes encoding for key effectors of the EMT and stem cell programs, including up-regulation of TGFβ and CD44 and down-regulation of E-cadherin. Changing of the gastric epithelial cell polarity is another downstream intracellular event connected to H. pylori, which is primarily attributed to the physical interaction of components of the T4SS (especially CagL) and β1 integrins. In addition to this translocation-independent mechanism, alteration of the cell polarity can also result from CagA translocation and phosphorylation. Another consequence of the manipulation of the invasive properties by H. pylori is the induction of the expression of ECM remodeling effectors, namely uPAR, uPA, MMP7, MMP2, MMP3, and MMP9. This is presumably linked to the activation of the MAPK signaling pathway, which in turn leads to the activation of NF-κB and AP-1. It is not yet clear whether plasminogen and MMP activation (dashed arrows) takes place, or what are the functional implications of the enhanced expression of these ECM-related molecules in this particular context. Cag-PAI: Cag pathogenicity island; ECM: Extracellular matrix; EMT: Epithelial-to-mesenchymal transition; H. pylori: Helicobacter pylori; MMP: Matrix metalloproteinase; NF-κB: Nuclear factor-kappa B; T4SS: Type IV secretion system; uPA: Plasminogen activator; uPAR: Plasminogen activator receptor.
